Organism: Mus musculus
Source: MouseCyc (gene list; steps from MetaCyc)

Reaction steps:
1. dioxygen + α-linolenate => 13(S)-HPOTE (EC 1.13.11.12)
2. 13(S)-HPOTE => (9Z)-12-oxo-dodec-9-enoate + (Z)-3-hexanal (EC 4.2.1.M19, 4.2.1.M17)
3. (Z)-3-hexanal => (E)-2-hexenal (spontaneous)
4. (E)-2-hexenal + NADPH + H+ => (E)-2-hexenol + NADP+ (EC 1.1.1.2)
5. (Z)-3-hexanal + NADH + H+ => (Z)-hex-3-en-ol + NAD+
   follows step 2
6. acetyl-CoA + (Z)-hex-3-en-ol => (3Z)-hex-3-en-1-yl acetate + coenzyme A (EC 2.3.1.195)
7. linoleate + dioxygen => (13S)-HPODE (EC 1.13.11.12)
8. (13S)-HPODE => (9Z)-12-oxo-dodec-9-enoate + 1-hexanal (EC 4.2.1.M19, 4.2.1.M17)
9. (9Z)-12-oxo-dodec-9-enoate => traumatin
   follows step 2

Genes (1): Alox5

Pathway name: 13-LOX and 13-HPL pathway

Identifier: PWY-5410
Synonyms: traumatin and (Z)-3-hexen-1-yl acetate biosynthesis,13-lipoxygenase and 13-hydroperoxide lyase pathway,13-LOX and 13-HPL pathway
Pathway class: Fatty Acid Derivative Biosynthesis
Part of: superpathway of lipoxygenase
Expected taxonomic range: Embryophyta
